EC 1.3.1.116: 7beta-hydroxy-3-oxochol-24-oyl-CoA 4-desaturase

Class: Oxidoreductases (EC 1.-.-.-) > Acting on the CH-CH group of donors (EC 1.3.-.-) > With NAD(+) or NADP(+) as acceptor (EC 1.3.1.-)
Reaction catalysed:
- 7beta-hydroxy-3-oxochol-24-oyl-CoA + NAD(+) = 7beta-hydroxy-3-oxochol-4-en-24-oyl-CoA + NADH + H(+)
Rhea reactions: 7beta-hydroxy-3-oxochol-24-oyl-CoA + NAD(+) = 7beta-hydroxy-3-oxochol-4-en-24-oyl-CoA + NADH + H(+) (RHEA:56668)
Comments:
- The enzyme, characterized from the bacterium Clostridium scindens, participates in the bile acid 7alpha-dehydroxylation pathway.
- The enzyme catalyzes the stereo-specific oxidation of its substrate and has no activity with the 7alpha anomer. cf. EC 1.3.1.115.
Cofactors recorded on its proteins: FMN (1), FAD (1), [4Fe-4S] cluster (1)
Pathways recorded on its proteins:
- Lipid metabolism; bile acid degradation (1)

Swiss-Prot proteins (1 in 1 organisms):
- Clostridium scindens (strain JCM 10418 / VPI 12708): baiH (P32370)
